Reaction: presilphiperfolan-8beta-ol (MNXM4786) + 2 O2 (MNXM735438) = botrydial (MNXM736256)
Not balanced or not checked.
Compounds:
- presilphiperfolan-8beta-ol (MNXM4786; chebi:60968), C15H26O, charge 0, SMILES C[C@@H]1CC[C@H]2C(C)(C)C[C@]3(C)CC[C@@H]1[C@@]23O
- O2 (MNXM735438; chebi:15379), O2, charge 0, SMILES O=O
- botrydial (MNXM736256; metacycM:CPD-11442), C17H26O5, charge 0, SMILES CC(=O)OC1C[C@@H](C)[C@H](C=O)[C@@]2(O)[C@@H]1C(C)(C)C[C@]2(C)C=O

The same reaction in each source database:
- MetaCyc: presilphiperfolan-8beta-ol + 2 dioxygen => botrydial
- ModelSEED: 2 O2 + Presilphiperfolan-8beta-ol = Botrydial

Names: RXN-10641.c

Source identifiers: MetaCyc RXN-10641, ModelSEED rxn20996
MetaNetX MNXR116425
